MNXR104736: Paclitaxel exchange

Reaction: paclitaxel [side 1] = paclitaxel [side 2]
Mass and charge balanced. Transport between compartments.
Compounds:
- paclitaxel (MNXM162590; chebi:45863), C47H51NO14, charge 0, SMILES CC(=O)O[C@H]1C(=O)[C@@]2(C)[C@H]([C@H](OC(=O)C3=CC=CC=C3)[C@]3(O)C[C@H](OC(=O)[C@H](O)[C@@H](NC(=O)C4=CC=CC=C4)C4=CC=CC=C4)C(C)=C1C3(C)C)[C@]1(OC(C)=O)CO[C@@H]1C[C@@H]2O

The same reaction in each source database:
- BiGG EX_taxol_e (Paclitaxel exchange): Paclitaxel [model boundary] = Paclitaxel [extracellular]
- BiGG TAXOLte (Xenobiotic transport): Paclitaxel [cytosol] = Paclitaxel [extracellular]
